Organism: Trichlorobacter lovleyi (strain ATCC BAA-1151 / DSM 17278 / SZ) (Geobacter lovleyi)

Sub-pathway: protein N(6)-(lipoyl)lysine from octanoyl-[acyl-carrier-protein]
Step 2 of 2: Lipoyl synthase, gene lipA (Glov_2662), UniProt B3E6X0, EC 2.8.1.8
  [[Fe-S] cluster scaffold protein carrying a second [4Fe-4S](2+) cluster] + N(6)-octanoyl-L-lysyl-[protein] + 2 oxidized [2Fe-2S]-[ferredoxin] + 2 S-adenosyl-L-methionine + 4 H(+) = [[Fe-S] cluster scaffold protein] + N(6)-[(R)-dihydrolipoyl]-L-lysyl-[protein] + 4 Fe(3+) + 2 hydrogen sulfide + 2 5'-deoxyadenosine + 2 L-methionine + 2 reduced [2Fe-2S]-[ferredoxin] [RHEA:16585]
  Cofactors: [4Fe-4S] cluster
  Location: Cytoplasm
  Function: Catalyzes the radical-mediated insertion of two sulfur atoms into the C-6 and C-8 positions of the octanoyl moiety bound to the lipoyl domains of lipoate-dependent enzymes, thereby converting the octanoylated domains into lipoylated derivatives.
  Evidence for the pathway: by sequence model

Pathway: protein lipoylation via endogenous pathway (protein modification) in Trichlorobacter lovleyi (strain ATCC BAA-1151 / DSM 17278 / SZ) (Geobacter lovleyi).
